Caption: A summary of post-harvest UV-C application regulating the quality development of grape berries. The gene transcription part mainly included ROS homeostasis, hormone synthesis pathway, transcriptional regulatory factors, and quality component-related metabolism. Hormones and transcriptional regulators with obvious changing patterns and the differential metabolic pathways commonly present in the two cultivars after UV-C treatment were all listed in the summary. In the metabolites section, flavonoids and other differential metabolites (the top three most significant metabolites in the pos and neg modes according to the p-value) were listed. Green represents the upregulated transcription or accumulation level, while red represents the downregulated transcription or accumulation level. Purple represents a significant difference compared to the control.
Paper: Transcriptomic and Metabolomic Basis of Short- and Long-Term Post-Harvest UV-C Application in Regulating Grape Berry Quality Development. Kekun Zhang, et al. Foods. 2021 Mar;10(3):625. PMC8001394, Figure 10
Pathway figure: Summary of post-harvest UV-C application regulating the quality development of grape berries
